A compound

[Properties]
Formula: C7H8N4S
Exact mass: 180.0470
Mol weight: 180.23

Name of this compound: 6-(Ethylthio)purine
KEGG compound C14623
Also called: 6-Ethylmercaptopurine

[Cross-references]
CAS: 5417-84-5
PubChem: 17395623
ChEBI: 34469
J-GLOBAL: J381.490D
